A biochemical reaction

## Equation
6-Methylpretetramide + 2 NADPH + 2 H+ + 2 Oxygen <=> 4-Keto-anhydrotetracycline + 2 NADP+ + 2 H2O

## Compounds
* H2O (C00001, H2O)
* NADPH (C00005, C21H30N7O17P3)
* NADP+ (C00006, C21H29N7O17P3)
* Oxygen (C00007, O2)
* H+ (C00080, H)
* 4-Keto-anhydrotetracycline (C06627, C20H15NO8)
* 6-Methylpretetramide (C06629, C20H15NO6)

## Substrate-product pairs
* NADPH / NADP+ (RC00001)
* 4-Keto-anhydrotetracycline / 6-Methylpretetramide (RC02460)

## Pathways
* Tetracycline biosynthesis (map00253)
* Biosynthesis of type II polyketide products (map01057)
* Metabolic pathways (map01100)

## Modules
* Tetracycline/oxytetracycline biosynthesis, pretetramide => tetracycline/oxytetracycline (M00780)
* Chlortetracycline biosynthesis, pretetramide => chlortetracycline (M00823)

This reaction is 6-methylpretetramide,NADPH:oxygen oxidoreductase (4,12a-hydroxylating).
KEGG reaction R09190

## Enzymes
* 6-methylpretetramide 4-monooxygenase (EC 1.14.13.232)
* 4-hydroxy-6-methylpretetramide 12a-monooxygenase (EC 1.14.13.233)

## Orthologs
* 6-methylpretetramide 4-monooxygenase / 4-hydroxy-6-methylpretetramide 12a-monooxygenase (oxyL, K14252)

## Comment
* two-step reaction (see R05463+R05462)
* bifunctional enzyme, OxyL
